EC 6.3.2.24: tyrosine-arginine ligase (BRENDA)
Reaction: ATP + L-tyrosine + L-arginine = AMP + diphosphate + L-tyrosyl-L-arginine
Class: Ligases > Forming carbon-nitrogen bonds > Acid—amino-acid ligases (peptide synthases)
Synonyms: kyotorphin synthase, kyotorphin synthetase, kyotorphin-synthesizing enzyme, synthetase, kyotorphin, tyrosyl-arginine synthase

Protein in Rattus norvegicus: studied in [Ueda 1987, Kawabata 1996, Kawabata 1995, Tsukahara 2018]
Natural substrates and products in Rattus norvegicus: ATP + L-tyrosine + L-arginine -> L-tyrosyl-L-arginine + AMP + diphosphate (involved in biosynthesis of kyotorphin in rat brain) [Ueda 1987]
Substrates and products in Rattus norvegicus: ADP + L-tyrosine + L-arginine -> L-tyrosyl-L-arginine + ? (product: 37.8% of activity compared to ATP) [Ueda 1987]; AMP + L-tyrosine + L-arginine -> L-tyrosyl-L-arginine + ? (product: 1,6% of activity compared to ATP) [Ueda 1987]; ATP + L-arginine + leucine -> ? + AMP (product: 3.5% the rate of AMP formed by ATP/L-tyrosine/L-arginine) [Ueda 1987]; ATP + L-arginine + lysine -> ? + AMP (product: 10.3% the rate of AMP formed by ATP/L-tyrosine/L-arginine) [Ueda 1987]; ATP + L-arginine + phenylalanine -> ? + AMP (product: 10% the rate of AMP formed by ATP/L-tyrosine/L-arginine) [Ueda 1987]; ATP + L-arginine + tryptophan -> ? + AMP (product: 11.3% the rate of AMP formed by ATP/L-tyrosine/L-arginine) [Ueda 1987]; ATP + L-tyrosine + glutamate -> ? + AMP (product: 26.1% the rate of AMP formed by ATP/L-tyrosine/L-arginine) [Ueda 1987]; ATP + L-tyrosine + glycine -> ? + AMP (product: 1.1% the rate of AMP formed by ATP/L-tyrosine/L-arginine) [Ueda 1987]; ATP + L-tyrosine + histidine -> ? + AMP (product: 4.0% the rate of AMP formed by ATP/L-tyrosine/L-arginine) [Ueda 1987]; ATP + L-tyrosine + L-arginine -> L-tyrosyl-L-arginine + AMP + diphosphate (product: i.e. kyotorphin) [Ueda 1987]; ATP + L-tyrosine + leucine -> ? + AMP (product: 31.4% the rate of AMP formed by ATP/L-tyrosine/L-arginine) [Ueda 1987]; ATP + L-tyrosine + lysine -> ? + AMP (product: 14.3% the rate of AMP formed by ATP/L-tyrosine/L-arginine) [Ueda 1987]; GTP + L-tyrosine + L-arginine -> L-tyrosyl-L-arginine + ? (product: 20.2% of activity compared to ATP) [Ueda 1987]; ATP + L-tyrosine + L-arginine -> L-tyrosyl-L-arginine + AMP + diphosphate [Kawabata 1996, Kawabata 1995]; ATP + L-tyrosine + L-arginine -> AMP + diphosphate + L-tyrosyl-L-arginine [Tsukahara 2018]; recombinant hTyrRS also shows tyrosine tRNA ligase activity, cf. EC 6.1.1.1 [Tsukahara 2018]
Cofactors in Rattus norvegicus: ATP [Tsukahara 2018]
Metals and ions in Rattus norvegicus: Mg2+ (absolute requirement) [Ueda 1987]; Mg2+ (Km: 0.442 mM, MgCl2) [Ueda 1987]; Mn2+ (102,7% of activity compared to Mg2+, may substitute for Mg2+) [Ueda 1987]; Mg2+ (Km: 0.15 mM, enzyme from adrenal gland) [Kawabata 1996]
Inhibitors (-) in Rattus norvegicus: Co2+ (0.4-4 mM: strong) [Ueda 1987]; Cu2+ (0.04-4 mM: strong) [Ueda 1987]; diphosphate (10 mM: 97.6% inhibition) [Ueda 1987]; K+ (50-100 mM: strong) [Ueda 1987]; NH4+ (10-100 mM: strong) [Ueda 1987]; phosphate (10 mM: 4.2% inhibition) [Ueda 1987]; alpha-methyl-L-ornithine [Kawabata 1996]; D-arginine [Kawabata 1996]; not inhibitory: NG-nitro-L-arginine, N-iminoethyl-L-ornithine [Kawabata 1996]; NG-nitro-L-arginine methyl ester [Kawabata 1996]; alpha-methyl-L-ornithine (50% inhibition at 2.51 mM) [Kawabata 1995]; NG-nitro-L-arginine methyl ester (50% inhibition at 2.33 mM) [Kawabata 1995]
KM in Rattus norvegicus: 0.0256 mM for L-tyrosine (37°C, pH 8.0) [Ueda 1987]; 0.294 mM for ATP (37°C, pH 8.0) [Ueda 1987]; 0.442 mM for MgCl2 (37°C, pH 8.0) [Ueda 1987]; 0.926 mM for L-arginine (37°C, pH 8.0) [Ueda 1987]; 0.03 mM for L-tyrosine (37°C, pH 8.0, enzyme from adrenal gland) [Kawabata 1996]; 0.07 mM for L-tyrosine (37°C, pH 8.0, enzyme from spinal cord) [Kawabata 1996]; 0.18 mM for ATP (37°C, pH 8.0, enzyme from adrenal gland) [Kawabata 1996]; 4.58 mM for L-arginine (37°C, pH 8.0, enzyme from spinal cord) [Kawabata 1996]; 7.83 mM for L-arginine (37°C, pH 8.0, enzyme from adrenal gland) [Kawabata 1996]
Specific activity in Rattus norvegicus: 0.0000016 µmol/min/mg (37°C, pH 8.0) [Ueda 1987]
Function in Rattus norvegicus: malfunction (TyrRS knockdown of PC12 cells with a small interfering RNA (siRNA) in the presence of 1.6mM tyrosine, arginine, proline, or tryptophan significantly reduces the level of KTP, but not those of tyrosine-tyrosine, tyrosine-proline, or tyrosine-tryptophan. siRNA treatment does not affect cell survival or proliferation) [Tsukahara 2018]; physiological function (tyrosyl-tRNA synthetase is a potential kyotorphin synthetase (i.e. tyrosine-arginine ligase, EC 6.3.2.24) in mammals, positive correlation across brain regions between TyrRS expression and arginine-accelerated KTP production) [Tsukahara 2018]
Localisation in Rattus norvegicus: soluble [Ueda 1987, Kawabata 1996]; synaptosome (highest activity in synaptosolic fraction, minor activity membrane-bound or in solubilized fraction) [Ueda 1987]
Source tissue in Rattus norvegicus: brain [Ueda 1987, Kawabata 1995, Tsukahara 2018]; adrenal gland [Kawabata 1996]; spinal cord [Kawabata 1996]; PC-12 cell [Tsukahara 2018]
Molecular weight in Rattus norvegicus: 240000-245000 Da (gel filtration) [Ueda 1987, Kawabata 1995]; 200000-300000 Da (gel filtration, both enzyme from adrenal gland as well as from spinal cord) [Kawabata 1996]
pH optimum in Rattus norvegicus: 7.5-9 (broad) [Ueda 1987]
pH range in Rattus norvegicus: 8-10 (28% of maximal activity at pH 8, 85% of maximal activity at pH 10) [Ueda 1987]
Temperature optimum in Rattus norvegicus: 37 °C (assay at) [Ueda 1987, Tsukahara 2018]
pI in Rattus norvegicus: 6.1 (isoelectric focusing) [Ueda 1987]
Purification in Rattus norvegicus: partial [Ueda 1987]
Names used in Rattus norvegicus: KTP synthetase [Tsukahara 2018]; kyotorphin synthetase [Tsukahara 2018]

Protein in Homo sapiens: studied in [Tsukahara 2018]
Substrates and products in Homo sapiens: ATP + L-tyrosine + L-arginine -> AMP + diphosphate + L-tyrosyl-L-arginine [Tsukahara 2018]; recombinant hTyrRS also shows tyrosine tRNA ligase activity, cf. EC 6.1.1.1 [Tsukahara 2018]
Cofactors in Homo sapiens: ATP [Tsukahara 2018]
Metals and ions in Homo sapiens: Mg2+ (required. Assay in presence of 100 mM) [Tsukahara 2018]
KM in Homo sapiens: Michaelis-Menten kinetics [Tsukahara 2018]; 0.2 mM for L-tyrosine (pH 7.4, 37°C) [Tsukahara 2018]; 0.2 mM for L-tyrosine (pH 7.4, 37°C, recombinant His-tagged enzyme) [Tsukahara 2018]; 1.4 mM for L-arginine (pH 7.4, 37°C) [Tsukahara 2018]; 1.4 mM for L-arginine (pH 7.4, 37°C, recombinant His-tagged enzyme) [Tsukahara 2018]
Function in Homo sapiens: physiological function (tyrosyl-tRNA synthetase is a potential kyotorphin synthetase (i.e. tyrosine-arginine ligase, EC 6.3.2.24) in mammals, positive correlation across brain regions between TyrRS expression and arginine-accelerated KTP production) [Tsukahara 2018]; physiological function (TyrRS knockdown of PC12 cells with siRNA in the presence of 1.6 mM tyrosine, arginine, proline, or tryptophan significantly reduces the level of product kyotorphin, but not those of tyrosine-tyrosine, tyrosine-proline, or tyrosine-tryptophan. siRNA treatment does not affect cell survival or proliferation) [Tsukahara 2018]
Source tissue in Homo sapiens: adrenal gland [Tsukahara 2018]; brain [Tsukahara 2018]; expression in all organs tested [Tsukahara 2018]; pancreas [Tsukahara 2018]; pancreas (highest expression level) [Tsukahara 2018]; skeletal muscle [Tsukahara 2018]; testis [Tsukahara 2018]
Subunits in Homo sapiens: x * 59000, recombinant His6-tagged enzyme, SDS-PAGE [Tsukahara 2018]
pH optimum in Homo sapiens: 7.4 [Tsukahara 2018]
pH range in Homo sapiens: 2.2-9.5 (KTP production is highest at pH 7.4, and is approximately half of that at pH 9.5. Production is markedly lower under acidic conditions at pH 3.8 and pH 2.2) [Tsukahara 2018]
Temperature optimum in Homo sapiens: 50 °C [Tsukahara 2018]
Temperature range in Homo sapiens: 37-70 °C (60% of maximal activity at 37°C , 30% at 70°C , maximal activity at 50°C, no activity at 100°C) [Tsukahara 2018]
Cloning in Homo sapiens: expression in Escherichia coli [Tsukahara 2018]; real-time PCR enzyme expression analysis, recombinant expression of N-terminally His6-tagged enzyme in Escherichia coli strain BL21(DE3) [Tsukahara 2018]
Purification in Homo sapiens: recombinant His6-tagged enzyme from Escherichia coli strain BL21(DE3) by nickel affinity chromatography [Tsukahara 2018]
Names used in Homo sapiens: KTP synthetase [Tsukahara 2018]; kyotorphin synthetase [Tsukahara 2018]; TyrRS [Tsukahara 2018]

Protein in Mus musculus: studied in [Tsukahara 2018]
Substrates and products in Mus musculus: ATP + L-tyrosine + L-arginine -> AMP + diphosphate + L-tyrosyl-L-arginine [Tsukahara 2018]; recombinant hTyrRS also shows tyrosine tRNA ligase activity, cf. EC 6.1.1.1 [Tsukahara 2018]
Cofactors in Mus musculus: ATP [Tsukahara 2018]
Function in Mus musculus: malfunction (when arginine is administered 2 h prior to brain dissection, the KTP levels in these regions plus olfactory bulb significantly increase, although basal brain KTP levels remain relatively even) [Tsukahara 2018]; physiological function (tyrosyl-tRNA synthetase is a potential kyotorphin synthetase (i.e. tyrosine-arginine ligase, EC 6.3.2.24) in mammals, positive correlation across brain regions between TyrRS expression and arginine-accelerated KTP production) [Tsukahara 2018]
Source tissue in Mus musculus: amygdala [Tsukahara 2018]; brain (expression pattern in mouse brain of TyrRS and KTP synthesis after Arg administration) [Tsukahara 2018]; cerebellum [Tsukahara 2018]; cerebral cortex [Tsukahara 2018]; hippocampus [Tsukahara 2018]; hypothalamus [Tsukahara 2018]; medulla oblongata [Tsukahara 2018]; medulla oblongata (TyrRS levels are greater in the midbrain and medulla oblongata than in other brain regions. When arginine is administered 2 h prior to brain dissection, the kyotorphin levels in these regions plus olfactory bulb significantly increase, although basal brain KTP levels remain relatively even) [Tsukahara 2018]; midbrain [Tsukahara 2018]; midbrain (TyrRS levels are greater in the midbrain and medulla oblongata than in other brain regions. When arginine is administered 2 h prior to brain dissection, the kyotorphin levels in these regions plus olfactory bulb significantly increase, although basal brain KTP levels remain relatively even) [Tsukahara 2018]; olfactory bulb [Tsukahara 2018]; striatum [Tsukahara 2018]; thalamus [Tsukahara 2018]
Temperature optimum in Mus musculus: 37 °C (assay at) [Tsukahara 2018]
Names used in Mus musculus: KTP synthetase [Tsukahara 2018]; kyotorphin synthetase [Tsukahara 2018]; TyrRS [Tsukahara 2018]

Protein in Mus musculus C57BL/6: studied in [Tsukahara 2018]
Substrates and products in Mus musculus C57BL/6: ATP + L-tyrosine + L-arginine -> AMP + diphosphate + L-tyrosyl-L-arginine [Tsukahara 2018]; recombinant hTyrRS also shows tyrosine tRNA ligase activity, cf. EC 6.1.1.1 [Tsukahara 2018]

References:
[Ueda 1987] Ueda, H.; Yoshihara, Y.; Fukushima, N.; Shiomi, H.; Nakamura, A.; Takagi, H. Kyotorphin (tyrosine-arginine) synthetase in rat brain synaptosomes (1987), J. Biol. Chem., 262, 8165-8173.
[Kawabata 1996] Kawabata, A.; Muguruma, H.; Tanaka, M.; Takagi, H. Kyotorphin synthetase activity in rat adrenal glands and spinal cord (1996), Peptides, 17, 407-411.
[Kawabata 1995] Kawabata, A.; Tanaka, M.; Muguruma, H.; Takagi, H. NG-nitro-L-arginine methyl ester and alpha-methyl-L-ornithine inhibit kyotorphin synthetase from rat brain (1995), Peptides, 16, 1317-1319.
[Tsukahara 2018] Tsukahara, T.; Yamagishi, S.; Neyama, H.; Ueda, H. Tyrosyl-tRNA synthetase A potential kyotorphin synthetase in mammals (2018), Peptides, 101, 60-68 .